Collagen type XVII trimer
Organism: Mus musculus
Complex Portal accession: CPX-2995
Also called: Type XVII collagen
Assembly: Homotrimer.

Nonfibrillar collagen that is a transmembrane protein. Collagen XVII is a structural component of hemidesmosomes, multiprotein complexes at the dermal-epidermal basement membrane zone that mediate adhesion of keratinocytes to the underlying membrane.

Properties: Triple-helices consisting of about 1000 amino acids per chain forming a coiled coil structure. Each polypeptide forms a left-handed helix in which every third residue, glycine, comes into the centre of the superhelix.

Gene Ontology: structural molecule activity (GO:0005198); collagen type XVII trimer (GO:0030937)

Components:
- Col17a1 (Collagen alpha-1(XVII) chain, UniProt Q07563), 3 copies

Evidence: biological system reconstruction evidence based on inference from background scientific knowledge used in manual assertion (ECO:0005547)
References: PMID 1916105, PMID 17876790